UTP--glucose-1-phosphate uridylyltransferase (UGP1, YKL035W, UniProt P32861); also called UDP-glucose pyrophosphorylase, UDPGP, UGPase

Organism: Saccharomyces cerevisiae S288C
EC: 2.7.7.9
General function: Involved in nucleotidyltransferase activity
Specific function: Plays a central role as a glucosyl donor in cellular metabolic pathways

Pathways:
Amino sugar and nucleotide sugar metabolism (PW002413); Starch and sucrose metabolism (PW002481); Amino sugar and nucleotide sugar metabolism (ec00520); Galactose metabolism (ec00052); Pentose and glucuronate interconversions (ec00040); Starch and sucrose metabolism (ec00500)

Reactions:
Glucose 1-phosphate + Uridine triphosphate + hydron => Uridine diphosphate glucose + Uridine 5'-diphosphate
Uridine triphosphate + Glucose 1-phosphate + hydron <=> Pyrophosphate + Uridine diphosphate glucose

Metabolites:
Uridine diphosphate glucose; Pyrophosphate; Glucose 1-phosphate; Uridine 5'-diphosphate; Uridine triphosphate; UDP-D-glucose; hydron; alpha-D-glucose 1-phosphate

Gene Ontology:
Function: catalytic activity; transferase activity; transferase activity, transferring phosphorus-containing groups; nucleotidyltransferase activity
Process: metabolic process

References:
PMID 1481573, PMID 8196765, PMID 7588797, PMID 11875433, PMID 14562106, PMID 15665377, PMID 17287358, PMID 17563356, PMID 18407956, PMID 17010990